Reaction: acetyl-CoA (MNXM1104266) + Acyl-CoA (MNXM729259) = CoA (MNXM727276) + 3-Oxoacyl-CoA (MNXM728005)
Not balanced or not checked.
Compounds:
- acetyl-CoA (MNXM1104266; chebi:57288), C23H34N7O17P3S, charge -4, SMILES CC(=O)SCCNC(=O)CCNC(=O)[C@H](O)C(C)(C)COP(=O)([O-])OP(=O)([O-])OC[C@H]1O[C@@H](N2C=NC3=C2N=CN=C3N)[C@H](O)[C@@H]1OP(=O)([O-])[O-]
- Acyl-CoA (MNXM729259; keggC:C00040), C22H35N7O17P3S*, charge 0, SMILES [*]C(=O)SCCNC(=O)CCNC(=O)[C@H](O)C(C)(C)COP(=O)(O)OP(=O)(O)OC[C@H]1O[C@@H](N2C=NC3=C2N=CN=C3N)[C@H](O)[C@@H]1OP(=O)(O)O
- CoA (MNXM727276; chebi:57287), C21H32N7O16P3S, charge -4, SMILES CC(C)(COP(=O)([O-])OP(=O)([O-])OC[C@H]1O[C@@H](N2C=NC3=C2N=CN=C3N)[C@H](O)[C@@H]1OP(=O)([O-])[O-])[C@@H](O)C(=O)NCCC(=O)NCCS
- 3-Oxoacyl-CoA (MNXM728005; keggC:C00264), C24H37N7O18P3S*, charge 0, SMILES [*]C(=O)CC(=O)SCCNC(=O)CCNC(=O)[C@H](O)C(C)(C)COP(=O)(O)OP(=O)(O)OC[C@H]1O[C@@H](N2C=NC3=C2N=CN=C3N)[C@H](O)[C@@H]1OP(=O)(O)O

The same reaction in each source database:
- KEGG: Acyl-CoA + Acetyl-CoA <=> CoA + 3-Oxoacyl-CoA

Names: acyl-CoA:acetyl-CoA C-acyltransferase; acetyl-CoA C-acyltransferase
EC numbers: 2.3.1.16 (acetyl-CoA C-acyltransferase)
Source identifiers: KEGG R00391
MetaNetX MNXR145334
